Pathway figure: Biosynthesis of rumbrins and inspiration for discovery of HIV inhibitors
Paper: Biosynthesis of rumbrins and inspiration for discovery of HIV inhibitors. Beifen Zhong, et al. Acta Pharm Sin B. 2022 Nov;12(11):4193-4203. PMC9643285, F2

Caption: Proposed biosynthetic pathway of 1 and 2.
